MNXR99727: Galactoside 2-alpha-L-fucosyltransferase 1

Reaction: GDP (MNXM1103285) + VI2Fuc-nLc6 (MNXM1104483) = GDP-L-fucose (MNXM1364175) + I-antigen (MNXM5179)
Not balanced or not checked.

The same reaction in each source database:
- BiGG FUT16g (Galactoside 2-alpha-L-fucosyltransferase 1): GDP C10H12N5O11P2 + H+ + VI2Fuc-nLc6 = I-antigen + GDP-L-fucose
